Relations of Homo sapiens 3',5'-cyclic AMP(1-) in Recon X, through Pathway Commons
Pathway Commons derived these pairs by rule from the database's reactions. Any PMIDs belong to those reactions, and may not test the pair.

3',5'-cyclic AMP(1-) is produced from ATP(4-) [PMID 1427768, 1677768, 2001286, 2114169, 3104109, 6328915 and 33 more].
3',5'-cyclic AMP(1-) is used to produce adenosine 5'-monophosphate [PMID 8884271, 9210593, 9419816, 10725373, 10872825, 10906126 and 13 more].